Organism: Homo sapiens

Ligands in cell-cell communication lists:
1. APOA1 (Apolipoprotein A-I): listed by NicheNet v1; predicted
2. F2 (Prothrombin): listed by Qiao 2014
3. KLK3 (Prostate-specific antigen): listed by NicheNet v1; predicted
4. PCDH1 (Protocadherin-1): listed by NicheNet v1; predicted
5. PF4V1 (Platelet factor 4 variant): listed by Qiao 2014
6. PPBP (Platelet basic protein): listed by Qiao 2014
7. TTR (Transthyretin): listed by Qiao 2014

Receptor: OR2T6
Protein name: Olfactory receptor 2T6